Shoseiryutogomakyokansekito
KEGG drug D09121
Also called: Shoseiryutokakyoninsekko

[Properties]
- Component: Ephedra herb, Peony root, Processed ginger, Glycyrrhiza, Cinnamon bark, Asiasarum root, Schisandra fruit, Pinellia tuber, Apricot kernel, Gypsum

[Efficacy]
- Antiasthmatic, Antitussive

[Classification]
- Risk category of Japanese OTC drugs > Second-class OTC drugs > TCM formulas > Shoseiryutokakyouninsekko
- Traditional Chinese Medicine in Japan > Formulas > Formulas for dampness > Cough suppressant and expectorant formulas

[Cross-references]
- PubChem: 96025801
